pyruvate-oxime:acetone oximinotransferase
KEGG reaction R03796

Equation
Pyruvate oxime + Acetone <=> Pyruvate + Acetone oxime

Compounds
* Pyruvate (C00022, C3H4O3)
* Acetone (C00207, C3H6O)
* Acetone oxime (C01995, C3H7NO)
* Pyruvate oxime (C02193, C3H5NO3)

Substrate-product pairs
* Acetone / Acetone oxime (RC00999)
* Pyruvate / Pyruvate oxime (RC01000)

Enzymes
* oximinotransferase (EC 2.6.3.1)

Cross-references
* RHEA: 11627
